Organism: Bos taurus
Type: enzyme
EC: 1.13.11.31, 1.13.11.33, 1.13.11.-, 1.13.11.12
General function: Involved in arachidonate 12-lipoxygenase activity
Specific function: Oxygenase and 14,15-leukotriene A4 synthase activity

## Associated metabolites
Iron

## Pathways
Hydroperoxy eicosatetraenoic acid biosynthesis; Lipid metabolism

Protein: Arachidonate 12-lipoxygenase, 12S-type (gene ALOX12, UniProt P27479, BMDBP00685)